MNXR181594: alcohol dehydrogenase [NAD(P)+]

Reaction: neoabietadienol (MNXM165011) + NADP(+) (MNXM5) = dehydroabietadienal (MNXM734770) + NADPH (MNXM738702)
Not balanced or not checked.
Compounds:
- neoabietadienol (MNXM165011; metacycM:CPD-8709), C20H32O, charge 0, SMILES CC(C)=C1C=C2CCC3[C@](C)(CO)CCC[C@]3(C)[C@H]2CC1
- NADP(+) (MNXM5; chebi:58349), C21H25N7O17P3, charge -3, SMILES NC(=O)C1=CC=C[N+]([C@@H]2O[C@H](COP(=O)([O-])OP(=O)([O-])OC[C@H]3O[C@@H](N4C=NC5=C4N=CN=C5N)[C@H](OP(=O)([O-])[O-])[C@@H]3O)[C@@H](O)[C@H]2O)=C1
- dehydroabietadienal (MNXM734770; metacycM:CPD-8724), C20H28O, charge 0, SMILES CC(C)C1=CC=C2C(=C1)CCC1[C@](C)(C=O)CCC[C@]21C
- NADPH (MNXM738702; chebi:57783), C21H26N7O17P3, charge -4, SMILES NC(=O)C1=CN([C@@H]2O[C@H](COP(=O)([O-])OP(=O)([O-])OC[C@H]3O[C@@H](N4C=NC5=C4N=CN=C5N)[C@H](OP(=O)([O-])[O-])[C@@H]3O)[C@@H](O)[C@H]2O)C=CC1
EC numbers: 1.1.1.71 (alcohol dehydrogenase [NAD(P)(+)])

The same reaction in each source database:
- ModelSEED rxn36268 (alcohol dehydrogenase [NAD(P)+]; ALCOHOL-DEHYDROGENASE-NADP+-RXN.c.metaexp.CPD-8709_CPD-8724_NADP_NADPH; alcohol dehydrogenase [NAD(P)]; alcohol:NAD(P)+ oxidoreductase; aldehyde reductase (NADPH/NADH); retinal reductase): NADP + neoabietadienol = NADPH + 3 H+ + dehydroabietadienal
